Reaction: hexadecanoate (MNXM108) + 1-monoacylglycerol (16:0) (MNXM147358) = 1,2-dihexadecanoyl-sn-glycerol (MNXM3132) + H2O (WATER)
Not balanced or not checked.
Compounds:
- hexadecanoate (MNXM108; chebi:7896), C16H31O2, charge -1, SMILES CCCCCCCCCCCCCCCC(=O)[O-]
- 1-monoacylglycerol (16:0) (MNXM147358; biggM:mag160)
- 1,2-dihexadecanoyl-sn-glycerol (MNXM3132; chebi:82929), C35H68O5, charge 0, SMILES CCCCCCCCCCCCCCCC(=O)OC[C@H](CO)OC(=O)CCCCCCCCCCCCCCC
- H2O (WATER; mnx:WATER), H2O, charge 0, SMILES [H]O[H]

The same reaction in each source database:
- BiGG: H+ + Hexadecanoate (n-C16:0) + 1-monoacylglycerol (16:0) = 1,2-Diacyl-sn-glycerol (dihexadecanoyl, n-C16:0) + H2O H2O

Names: Diacylglycerol acylhydrolase (16:0/16:0)

Source identifiers: BiGG DAGAH_PALM_PALM_c
MetaNetX MNXR155552
